Target: CUL5+ELOB+ELOC+RNF7
Organism: Homo sapiens
Identifier: complex of Q15369_Q15370_Q93034_Q9UBF6

Regulation collected from pathway and interaction resources:
ASB2 (Ankyrin repeat and SOCS box protein 2) activates CUL5+ELOB+ELOC+RNF7 [SIGNOR; PMID 19300455]
RACK1 (Small ribosomal subunit protein RACK1) activates CUL5+ELOB+ELOC+RNF7 [SIGNOR; PMID 19785988]
SOCS3 (Suppressor of cytokine signaling 3) activates CUL5+ELOB+ELOC+RNF7 [SIGNOR; PMID 17138568]
SPSB2 (SPRY domain-containing SOCS box protein 2) activates CUL5+ELOB+ELOC+RNF7 [SIGNOR; PMID 20603330]
UBE2D1 (Ubiquitin-conjugating enzyme E2 D1) activates CUL5+ELOB+ELOC+RNF7 [SIGNOR; PMID 20603330]

Intercellular roles and location: intracellular